2 reactions in ModelSEED biochemistry, ordered through shared intermediates.

1. R05621 (rxn03897): NADH + O2 + H+ + Benzoate => NAD + cis-1,2-dihydroxybenzoate. EC 1.14.12.10
2. (1R,6S)-1,6-dihydroxycyclohexa-2,4-diene-1-carboxylate:NAD+ oxidoreductase (decarboxylating) (rxn00584): NAD + cis-1,2-dihydroxybenzoate => NADH + CO2 + Catechol. EC 1.3.1.25

The MetaCyc pathway above is benzoate degradation I (aerobic).
Classes: Benzoate Degradation; Mandelate Degradation; Toluene Degradation; Aromatic Compound Degradation; Degradation/Utilization/Assimilation
Contained in: meta cleavage pathway of aromatic compounds; toluene degradation IV (aerobic) (via catechol); mandelate degradation to acetyl-CoA; superpathway of aerobic toluene degradation; superpathway of aromatic compound degradation via 3-oxoadipate; superpathway of aromatic compound degradation via 2-hydroxypentadienoate